mtm1 (ZFIN:ZDB-GENE-051113-128)
GO-CAM causal activity model. Organism: Danio rerio.

Annotated activities:
- mtm1 acts causally upstream of or within neuromuscular junction development [mutant phenotype: PMID 21440438]
- mtm1 acts causally upstream of or within locomotory behavior [mutant phenotype: PMID 23818870]
- mtm1 acts causally upstream of or within regulation of autophagy [genetic interaction: PMID 20400459]
- mtm1 acts causally upstream of or within somatic muscle development [mutant phenotype: PMID 24378748]
- mtm1 acts causally upstream of or within skeletal muscle tissue development [mutant phenotype: PMID 27548528]
- mtm1 acts causally upstream of or within skeletal muscle fiber development [mutant phenotype: PMID 19197364]
- mtm1 acts causally upstream of or within muscle cell cellular homeostasis [genetic interaction: PMID 20400459]
- mtm1 acts causally upstream of or within chordate embryonic development [genetic interaction: PMID 20400459]